Organism: Bifidobacterium longum subsp. infantis ATCC 15697
Source: RegPrecise 3
Regulator type: Transcription factor
Size: 3 genes in 1 operons
Method: comparative genomics reconstruction; positions are relative to the first gene's start codon

Regulated operons:
- rihC-rihT-rbsK. Sites: GTGATTTAACGTCTTATCAT at -102 (score 5.9); ATGATGAAACGTTAAATCAT at -71 (score 6.2). Genes: rihC (Blon_0638): Non-specific ribonucleoside hydrolase (EC 3.2.-.-); rihT (Blon_0639): Predicted ribonucleoside transporter, MFS family; rbsK (Blon_0640): Ribokinase (EC 2.7.1.15).

Regulon: RbsR2 regulon
Biological process: Ribonucleoside utilization
Effector: Ribose
Regulator family: LacI
Regulator locus tag: Blon_0637
Regulog: RbsR2 - Bifidobacteriaceae
